3-deoxy-D-manno-octulosonate biosynthesis in Burkholderia multivorans (strain ATCC 17616 / 249)

Class: Carbohydrate biosynthesis

Sub-pathway: 3-deoxy-D-manno-octulosonate from D-ribulose 5-phosphate
Step 2 of 3: 2-dehydro-3-deoxyphosphooctonate aldolase, gene kdsA (Bmul_1162), UniProt A9AGW1, EC 2.5.1.55
  D-arabinose 5-phosphate + phosphoenolpyruvate + H2O = 3-deoxy-alpha-D-manno-2-octulosonate-8-phosphate + phosphate [RHEA:14053]
  Location: Cytoplasm
  Evidence for the pathway: by sequence model
